(R)-pantothenate biosynthesis in Parafrankia sp. (strain EAN1pec)

Class: Cofactor biosynthesis

Sub-pathway: beta-alanine from L-aspartate
Step 1 of 1: Aspartate 1-decarboxylase, gene panD (Franean1_0199), UniProt A8LCM7, EC 4.1.1.11
  L-aspartate + H(+) = beta-alanine + CO2 [RHEA:19497]
  Cofactors: pyruvate
  Location: Cytoplasm
  Function: Catalyzes the pyruvoyl-dependent decarboxylation of aspartate to produce beta-alanine.
  Evidence for the pathway: by sequence model
